Organism: Homo sapiens
Source: CORUM
Purification: anti tag coimmunoprecipitation; molecular sieving
Reference: PMID 15640247

Subunits (2):
- RSF1 (remodeling and spacing factor 1): Remodeling and spacing factor 1
- SMARCA1 (SNF2 related chromatin remodeling ATPase 1): Probable global transcription activator SNF2L1

Complex: SNF2L-RSF1 complex
Functions: nucleus; DNA topological change; chromosome organization
